# LSR
Organism: Homo sapiens
Protein name: Lipolysis-stimulated lipoprotein receptor

Receptors in cell-cell communication lists:
1. ACE2 (Angiotensin-converting enzyme 2): listed by ConnectomeDB2025; PMID 39443717